Relations of Homo sapiens H4C15 in NCI Pathway Interaction Database, through Pathway Commons
The pairs below are inferred automatically from reactions and complexes. Any citations are for those, not for the pair itself.

H4C15 has its state changed by HDAC10 [PMID 8843877, 9139820, 9150135, 9150137, 9651585, 9790534 and 51 more]; HDAC9.